Vital role for nitric oxide in intraocular pressure homeostasis
The vital role for nitric oxide in intraocular pressure homeostasis. Ester Reina-Torres, et al. Prog Retin Eye Res. ;83:100922-100922. PMC8160027, F5

The Nitrate – Nitrite – Nitric oxide signaling pathway. Oxidation of L-Arginine results in production of nitric oxide (NO) and L-Citrulline. NO, in turn, can react with oxygen to form nitrites and nitrates. NO can be liberated from nitrites and nitrates through reduction catalyzed by nitrite reductase. Arginine is also a substrate for arginase in the urea cycle, producing a urea and L-ornithine, which in turn can also be converted into L-Citrulline. These reactions can be altered by drugs such as NOS inhibitors and symmetric dimethylarginine (SDMA).
